MNXR115161: N-acetylglucosaminyltransferase I

Reaction: UDP (MNXM1102128) + N(4)-(N-acetyl-beta-D-glucosyl)-L-asparagine residue (MNXM11189) + H(+) (MNXM1) = UDP-N-acetyl-alpha-D-glucosamine (MNXM1104529) + L-asparagine residue (MNXM7711)
Mass and charge balanced.
Compounds:
- UDP (MNXM1102128; chebi:58223), C9H11N2O12P2, charge -3, SMILES O=C1C=CN([C@@H]2O[C@H](COP(=O)([O-])OP(=O)([O-])[O-])[C@@H](O)[C@H]2O)C(=O)N1
- N(4)-(N-acetyl-beta-D-glucosyl)-L-asparagine residue (MNXM11189; chebi:132248), C12H19N3O7*2, charge 0, SMILES [*]N[C@@H](CC(=O)N[C@@H]1O[C@H](CO)[C@@H](O)[C@H](O)[C@H]1NC(C)=O)C([*])=O
- H(+) (MNXM1; mnx:PROTON), H, charge 1, SMILES [H+]
- UDP-N-acetyl-alpha-D-glucosamine (MNXM1104529; chebi:57705), C17H25N3O17P2, charge -2, SMILES CC(=O)N[C@H]1[C@@H](OP(=O)([O-])OP(=O)([O-])OC[C@H]2O[C@@H](N3C=CC(=O)NC3=O)[C@H](O)[C@@H]2O)O[C@H](CO)[C@@H](O)[C@@H]1O
- L-asparagine residue (MNXM7711; chebi:50347), C4H6N2O2*2, charge 0, SMILES [*]N[C@@H](CC(N)=O)C([*])=O
EC numbers: 2.4.1.94 (protein N-acetylglucosaminyltransferase)

The same reaction in each source database:
- MetaCyc 2.4.1.94-RXN: UDP-N-acetyl-alpha-D-glucosamine + a [protein]-L-asparagine => a [protein]-N4-(N-acetyl-beta-D-glucosaminyl)-L-asparagine + UDP + H+
- ModelSEED rxn17618 (N-acetylglucosaminyltransferase I; 2.4.1.94-RXN.c; UDP-N-acetyl-D-glucosamine:[protein]-L-asparagine beta-N-acetyl-D-glucosaminyl-transferase; protein N-acetylglucosaminyltransferase; uridine diphospho-N-acetylglucosamine:polypeptide beta-N-acetylglucosaminyltransferase; uridine diphosphoacetylglucosamine-protein acetylglucosaminyltransferase): UDP-N-acetylglucosamine + Protein-L-Asparagine = UDP + CPD-8541
